Long-chain-fatty-acyl-AMPs (cpd36972) in ModelSEED biochemistry

formula C23H36N5O8PR, charge -1; SMILES *CCCCCCCCCCCCC(=O)OP(=O)([O-])OC[C@H]1O[C@@H](n2cnc3c(N)ncnc32)[C@H](O)[C@@H]1O

Synonyms: a long-chain fatty-acyl adenylate ester

MetaCyc Long-chain-fatty-acyl-AMPs

Formed in:
- ATP + H+ + Long-Chain-Fatty-Acids <=> PPi + Long-chain-fatty-acyl-AMPs (rxn48076)
Consumed in:
- ACP + Long-chain-fatty-acyl-AMPs <=> AMP + H+ (rxn41344)
- ACP + Long-chain-fatty-acyl-AMPs <=> AMP + H+ + Long-Chain-Acyl-ACPs (rxn45893)